# Oliceridine (USAN/INN)
KEGG drug D11214
Also called: Olinvyk (TN)

Properties:
* Formula: C22H30N2O2S
* Exact mass: 386.2028
* Mol weight: 386.55

Efficacy:
* Analgesic, Pain relief

Targets:
* OPRM1
* ARRB

Pathways of the targets:
* Neuroactive ligand-receptor interaction (hsa04080)

Class:
* Analgesic
* DG01984  Opioid analgesics

Classification:
* Anatomical Therapeutic Chemical (ATC) classification > N NERVOUS SYSTEM > N02 ANALGESICS > N02A OPIOIDS > N02AX Other opioids > N02AX07 Oliceridine
* USP drug classification > Analgesics > Opioid Analgesics, Short-acting > Oliceridine
* Drug groups > Analgesic > DG01984  Opioid analgesics
* Target-based classification of drugs > G Protein-coupled receptors > Rhodopsin family > Opioid > OPRM1
* Target-based classification of drugs > Not elsewhere classified > Environmental information processing > Signaling adaptor > ARRB
* New drug approvals in the USA [br08319.html] > New molecular entities and new therapeutic biological products
* New drug approvals in the USA, Europe and Japan [br08328.html] > Approval dates by FDA, EMA and PMDA
* Pharmacogenomic biomarkers [br08341.html] > Polymorphisms and mutations affecting drug response

Comment:
* Treatment of moderate to severe pain
* ATC code: N02AX07
* Product: D11214<US>

Cross-references:
* CAS: 1401028-24-7
* PubChem: 384585192
* PDB-CCD: WH2[PDBj]
